A compound

[Properties]
  Formula: NH4
  Exact mass: 18.0344
  Mol weight: 18.04

[Pathways]
  Epithelial cell signaling in Helicobacter pylori infection (map05120)

Name of this compound: NH4+
KEGG compound C01342
Also called: Ammonia ion; Ammonium(1+)

[Cross-references]
  CAS: 14798-03-9
  PubChem: 4547
  ChEBI: 28938
  PDB-CCD: NH4[PDBj]
  J-GLOBAL: J231.669B
